MNXR167349: reaction in the MetaNetX namespace

Reaction: (9Z)-octadecenoyl-CoA + 1-octadecanoyl-sn-glycero-3-phospho-(1'-sn-glycerol) = CoA + 1-octadecanoyl-2-(9Z-octadecenoyl)-sn-glycero-3-phospho-(1'-sn-glycerol)
Mass and charge balanced.

The same reaction in each source database:
- Rhea 37647: 1-octadecanoyl-sn-glycero-3-phospho-(1'-sn-glycerol) + (9Z)-octadecenoyl-CoA = 1-octadecanoyl-2-(9Z-octadecenoyl)-sn-glycero-3-phospho-(1'-sn-glycerol) + CoA
